microRNA: hsa-miR-483-5p
Species: Homo sapiens
Database: miRTarBase
Content: experimentally tested microRNA to target interactions; genes are those of the organism named

Repressed targets with strong evidence (13):
- NOTCH3 (notch receptor 3): Luciferase reporter assay, qRT-PCR, Western blot; PMID 25622783
- MAPK3 (mitogen-activated protein kinase 3): Luciferase reporter assay, Microarray, qRT-PCR, Western blot (site CCUGCCACCUCCCUGACCCGUGUA, CCUGCCACCUCCCUGACCGCAGCUA); Luciferase reporter assay, qRT-PCR, Western blot (site cccctctcccgccAGACTGTTa, cccctctcccgccTCTGACAAa); Luciferase reporter assay, Microarray, qRT-PCR, Western blot (site CUGCCACCUCCCUGACCCGUCUA); PMID 22465663, 25622783, 33915734
- GDI1 (GDP dissociation inhibitor 1): Luciferase reporter assay, Western blotting, Microarray, Immunohistochemistry (IHC), qRT-PCR, In situ hybridization, in vivo gain/loss-of-function experiments; PMID 24710410
- HDAC4 (histone deacetylase 4): ELISA, Luciferase reporter assay, qRT-PCR (site CUCCCGUCUC); ELISA, Luciferase reporter assay, qRT-PCR (site UCUAACAGAACCGCUCCCGUCUC); PMID 23431031, 34126643
- FIS1 (fission, mitochondrial 1): Luciferase reporter assay, Western blotting, Immunohistochemistry (IHC), qRT-PCR, In situ hybridization; PMID 25843291
- SRF (serum response factor): Luciferase reporter assay, qRT-PCR, Western blot (site CcCCCUUgUCUUCcCCCcUCUc); PMID 21893058
- FHIP2B (FHF complex subunit HOOK interacting protein 2B): Immunoblot, Immunohistochemistry, Luciferase reporter assay, qRT-PCR; PMID 22971576
- ALCAM (activated leukocyte cell adhesion molecule): Luciferase reporter assay (site AAUCGAUUAACAUACCCGUCUA); PMID 24710410
- MECP2 (methyl-CpG binding protein 2): Luciferase reporter assay, Western blotting, Microarray, qRT-PCR (site CCCGUC); PMID 23431031
- TBL1X (transducin beta like 1 X-linked): Luciferase reporter assay, Western blotting, Microarray, qRT-PCR (site CUUCU); PMID 23431031
- MAPK1 (mitogen-activated protein kinase 1): Western blotting, qRT-PCR (site GUCCUGUCUCCAG); PMID 33915734
- RHOA (ras homolog family member A): Luciferase reporter assay, Microarray, qRT-PCR, Western blot; PMID 26148871
- CKB (creatine kinase B): Luciferase reporter assay, qRT-PCR, ; PMID 25601461

Weak evidence from HITS-CLIP, PMID 19536157 (2):
- NAV1 (neuron navigator 1)
- TIMM29 (translocase of inner mitochondrial membrane 29)

Weak evidence from HITS-CLIP, PMID 21572407 (1):
NCBP2

Weak evidence from HITS-CLIP, PMID 23313552 (13):
AKAP6 APOBEC3F CACNG8 EMC8 FLYWCH2 HEATR5A LARS1 MAP4K2 ORMDL2 TRAT1 ZNF101 ZNF70 ZYG11A

Weak evidence from HITS-CLIP, PMID 23706177 (1):
TRMT9B

Weak evidence from HITS-CLIP, PMID 23824327 (54):
- BACE2 (beta-secretase 2)
- DENND6A (DENN domain containing 6A)
- KIR3DX1 (killer cell immunoglobulin like receptor, three Ig domains X1 (pseudogene))
- LMOD3 (leiomodin 3)
- TAOK1 (TAO kinase 1)
- RNF19B (ring finger protein 19B)
- ZNF813 (zinc finger protein 813)
- WDPCP (WD repeat containing planar cell polarity effector)
- DPP8 (dipeptidyl peptidase 8)
- SLC26A2 (solute carrier family 26 member 2)
- GUCA1B (guanylate cyclase activator 1B)
- ZNF677 (zinc finger protein 677)
- KREMEN1 (kringle containing transmembrane protein 1)
- GMEB1 (glucocorticoid modulatory element binding protein 1)
- MINDY1 (MINDY lysine 48 deubiquitinase 1)
- GRK3 (G protein-coupled receptor kinase 3)
- PHF20 (PHD finger protein 20)
- LYPLA1 (lysophospholipase 1)
- GPR156 (G protein-coupled receptor 156)
- PPDPF (pancreatic progenitor cell differentiation and proliferation factor)
- ZNF793 (zinc finger protein 793)
- IFNAR1 (interferon alpha and beta receptor subunit 1)
- IPO9 (importin 9)
- GDE1 (glycerophosphodiester phosphodiesterase 1)
- KLHL27 (kelch like family member 27)
- RRP36 (ribosomal RNA processing 36)
- ZNF556 (zinc finger protein 556)
- ZFAND4 (zinc finger AN1-type containing 4)
- ZNF708 (zinc finger protein 708)
- MLXIP (MLX interacting protein)
- MAVS (mitochondrial antiviral signaling protein)
- PLIN3 (perilipin 3)
- GNE (glucosamine (UDP-N-acetyl)-2-epimerase/N-acetylmannosamine kinase)
- CCS (copper chaperone for superoxide dismutase)
- API5 (apoptosis inhibitor 5)
- ZMYM1 (zinc finger MYM-type containing 1)
- ART4 (ADP-ribosyltransferase 4 (inactive) (Dombrock blood group))
- ZNF384 (zinc finger protein 384)
- RASSF9 (Ras association domain family member 9)
- YIPF4 (Yip1 domain family member 4)
- POLR3A (RNA polymerase III subunit A)
- MACC1 (MET transcriptional regulator MACC1)
- RSBN1L (round spermatid basic protein 1 like)
- UTP6 (UTP6 small subunit processome component)
- ATP5MC1 (ATP synthase membrane subunit c locus 1)
- MLLT6 (MLLT6, PHD finger containing)
- MIOX (myo-inositol oxygenase)
- PURB (purine rich element binding protein B)
- BORCS7 (BLOC-1 related complex subunit 7)
- VHL (von Hippel-Lindau tumor suppressor)
- NEK8 (NIMA related kinase 8)
- FAHD1 (FAH domain containing oxaloacetate decarboxylase 1)
- SPPL3 (signal peptide peptidase like 3)
- RHOBTB3 (Rho related BTB domain containing 3)

Weak evidence from HITS-CLIP, PMID 27418678 (7):
ZNF276 PTPN14 ARGFX TIMM22 PSPH TNFAIP8 C19orf47

Weak evidence from PAR-CLIP, HITS-CLIP, PMID 21572407 (1):
QNG1

Weak evidence from PAR-CLIP, PMID 20371350 (4):
- CLSPN (claspin)
- IL21R (interleukin 21 receptor)
- PEX26 (peroxisomal biogenesis factor 26)
- SUSD1 (sushi domain containing 1)

Weak evidence from PAR-CLIP, PMID 21572407 (4):
KIAA1549, RNF20, ZNF662, TRAF1

Weak evidence from PAR-CLIP, PMID 22012620 (3):
GPC6, ILDR1, PLEKHG2

Weak evidence from PAR-CLIP, PMID 22291592 (1):
- SLC35B2 (solute carrier family 35 member B2)

Weak evidence from PAR-CLIP, PMID 23446348 (11):
ABHD15, ALG10B, HINFP, LAYN, NDUFV3, NTMT1, PDGFRA, PRKN, SRSF10, THAP1, ZYG11B

Weak evidence from PAR-CLIP, PMID 23592263 (20):
BARHL1, CAPZB, CBS, ETV7, FN3K, FOXC1, G3BP1, GDF5-AS1, GFRA1, HAND2, HIC2, IGDCC3, NUCB1, PGAM4, PRRT2, PTMA, RO60, SACK1H, STX6, SYT7

Weak evidence from PAR-CLIP, PMID 24398324 (1):
- PCSK9 (proprotein convertase subtilisin/kexin type 9)

Weak evidence from PAR-CLIP, PMID 26701625 (10):
- FOXJ2 (forkhead box J2)
- KANK2 (KN motif and ankyrin repeat domains 2)
- MAPKAPK2 (MAPK activated protein kinase 2)
- MLLT1 (MLLT1 super elongation complex subunit)
- MUC3A (mucin 3A, cell surface associated)
- NFIX (nuclear factor I X)
- P4HB (prolyl 4-hydroxylase subunit beta)
- PGAM1 (phosphoglycerate mutase 1)
- SMARCD1 (SWI/SNF related BAF chromatin remodeling complex subunit D1)
- XPC (XPC complex subunit, DNA damage recognition and repair factor)

Weak evidence from PAR-CLIP, PMID 27292025 (3):
- SPON2 (spondin 2)
- ZNF747 (zinc finger protein 747)
- MCRIP2 (MAPK regulated corepressor interacting protein 2)
